L-valine biosynthesis in Gloeobacter violaceus (strain ATCC 29082 / PCC 7421)

Class: Amino-acid biosynthesis

Sub-pathway: L-valine from pyruvate
Step 2 of 4: Ketol-acid reductoisomerase (NADP(+)), gene ilvC (gll2657), UniProt Q7NH80, EC 1.1.1.86
  (2R)-2,3-dihydroxy-3-methylbutanoate + NADP(+) = (2S)-2-acetolactate + NADPH + H(+) [RHEA:22068]
  (2R,3R)-2,3-dihydroxy-3-methylpentanoate + NADP(+) = (S)-2-ethyl-2-hydroxy-3-oxobutanoate + NADPH + H(+) [RHEA:13493]
  Cofactors: Mg(2+)
  Evidence for the pathway: by sequence model
Step 3 of 4: Dihydroxy-acid dehydratase, gene ilvD (gll3168), UniProt Q7NGK1, EC 4.2.1.9
  (2R)-2,3-dihydroxy-3-methylbutanoate => 3-methyl-2-oxobutanoate + H2O [RHEA:24809]
  (2R,3R)-2,3-dihydroxy-3-methylpentanoate => (S)-3-methyl-2-oxopentanoate + H2O [RHEA:27694]
  Cofactors: [2Fe-2S] cluster, Mg(2+)
  Evidence for the pathway: by sequence model
